Relations of Homo sapiens TPCN1 in HumanCyc, through Pathway Commons
Pathway Commons derived these pairs by rule from the database's reactions. Any PMIDs belong to those reactions, and may not test the pair.

TPCN1 catalyses a step that follows the step catalysed by SLC24A1; SLC8A3.
TPCN1 catalyses a step that precedes the step catalysed by SLC24A1 [PMID 9478004, 9856482, 10662833, 11294880, 12379639, 16357253 and 3 more]; SLC8A3 [PMID 1374913, 8021246, 12406570, 19387438, 19620632, 20298697 and 1 more].
TPCN1 controls transport of the chemical calcium(2+) [PMID 19387438, 19620632].